TRBC1 (T cell receptor beta constant 1)
Signalling relations curated in SPIKE. Organism: Homo sapiens.

Interacts with: TRA (Y2H) [PMID 17145710]; TRAC [PMID 12429093]; HLA-DRB1 (Y2H) [PMID 17145710]